Glycolysis / Gluconeogenesis;Carbon fixation in Plasmodium vivax Sal-1
Subsystem of iAM_Pv461, a genome-scale metabolic model of Plasmodium vivax Sal-1. It holds 1 reaction and 2 genes.
The model file names no subsystems; reactions are grouped by the subsystem or pathway that their identifiers have in BiGG, VMH, KEGG or MetaCyc, so a group may be only a fragment of its pathway.

reaction | equation | compartment | EC | gene rule | PMID
TPIh: Triosephosphate isomerase | Dihydroxyacetone phosphate ⇌ Glyceraldehyde 3-phosphate | chloroplast | 5.3.1.1 | PVX_118495 or PVX_095295 | -

Genes: PVX_118495, PVX_095295